Metabolism of fat-soluble vitamins

Organism: Homo sapiens
Source: Reactome R-HSA-6806667; GO: fat-soluble vitamin biosynthetic process (GO:0042362)

Vitamins A, D, E, and K are classified as fat-soluble. Metabolic pathways by which dietary precursors of vitamins A (Harrison 2005) and K (Shearer et al. 2012) are converted to active forms are annotated here. The conversion of 7-dehydrocholesterol is converted to active vitamin D (Dusso et al. 2005) is annotated as part of metabolism of steroids. (Vitamin E (tocopherol) is available in active form from the diet.)
PMID: 15951480, 16011460, 22516726

Part of: Metabolism of vitamins and cofactors
Child pathways:
- Vitamin E transport
- Retinoid metabolism and transport
- Metabolism of vitamin K

Members (sub-pathways included) (48): AGRN, AKR1B10, AKR1C1, AKR1C3, AKR1C4, APOA1, APOA2, APOA4, APOB, APOC2, APOC3, APOE, APOM, BCO1, BCO2, CLPS, GPC1, GPC2, GPC3, GPC4, GPC5, GPC6, GPIHBP1, HSPG2, LDLR, LPL, LRAT, LRP1, LRP10, LRP12, LRP2, LRP8, PLB1, PNLIP, RBP1, RBP2, RBP4, RDH11, RETSAT, SDC1, SDC2, SDC3, SDC4, TTPA, TTR, UBIAD1, VKORC1, VKORC1L1